Nucleotides and nucleic acids in Cricetulus griseus
Subsystem of iCHOv1_DG44, a genome-scale metabolic model of Cricetulus griseus. It holds 1 reaction and 1 gene.
The model file names no subsystems; reactions are grouped by the subsystem or pathway that their identifiers have in BiGG, VMH, KEGG or MetaCyc, so a group may be only a fragment of its pathway.

- ATP + Deoxycytidine => ADP + DCMP + H+ in the cytosol. Deoxycytidine kinase (EC 2.7.1.74, 2.7.1.145, 2.7.1.213), encoded by Tk2. Rhea 46041, 46043; KEGG R01666; MetaNetX MNXR95433.